MNXR189333: reaction in the MetaNetX namespace

Reaction: digiproside (MNXM1104878) + H2O (WATER) = D-fucose (MNXM1364540) + digitoxigenin (MNXM50693)
Mass and charge balanced.
EC numbers: 3.2.1

The same reaction in each source database:
- MetaCyc RXN-9826: digiproside + H2O => digitoxigenin + D-fucopyranose
